MNXR137082: Acetamide transport via proton symport

Reaction: PMF (MNXM01) [side 1] + acetamide (MNXM4428) [side 1] = PMF (MNXM01) [side 2] + acetamide (MNXM4428) [side 2]
Mass and charge balanced. Transport between compartments.

The same reaction in each source database:
- ModelSEED rxn12563 (Acetamide transport via proton symport): H+ [outside] + Acetamide [outside] = H+ [inside] + Acetamide [inside]
